Type: protein
Organism: Homo sapiens

Curated causal relations that act on it:
1. AKT1 (RAC-alpha serine/threonine-protein kinase) stabilizes [this protein] by phosphorylation at Ser445 (NHRLRNDsVIVDTFH).
  Evidence (PMID 22706160; Homo sapiens): AKT-mediated phosphorylation relocates nuclear [this protein] to the cytoplasm and membrane and is required for maintaining its protein stability.
2. DNPEP (Aspartyl aminopeptidase) destabilizes [this protein] by cleavage.
  Evidence (PMID 31219614): A further analysis showed that the hydrolysis pathway contributes to DNPEP-mediated degradation of [this protein] (Supporting Information Figs. S3A–S3F). The interaction between [this protein] and DNPEP was confirmed by coIP assays

Regulated entity: USP4
Identifier: Q13107
Protein name: Ubiquitin carboxyl-terminal hydrolase 4